A biochemical reaction

## Equation
cis-1,4-Polyisoprene + n Oxygen <=> n (4Z,8Z)-4,8-Dimethyl-12-oxotrideca-4,8-dienal

## Compounds
  Oxygen (C00007, O2)
  cis-1,4-Polyisoprene (C02321, (C5H8)n)
  (4Z,8Z)-4,8-Dimethyl-12-oxotrideca-4,8-dienal (C21834)

Name of this reaction: cis-1,4-polyisoprene:oxygen dioxygenase [(4Z,8Z)-4,8-dimethyl-12-oxotrideca-4,8-dienal-forming]
KEGG reaction R11999

## Enzymes
  exo-cleaving rubber dioxygenase (EC 1.13.11.85)

## Cross-references
  RHEA: 55923
